Organism: Vespa velutina (Asian yellow-legged hornet)

Member: Phospholipase A1 verutoxin-1, UniProt P0DMB6, EC 3.1.1.32, 3.1.1.5
  a 1,2-diacyl-sn-glycero-3-phosphocholine + H2O => a 2-acyl-sn-glycero-3-phosphocholine + a fatty acid + H(+) [RHEA:18689] PMID:10484737
  1-(9Z-octadecenoyl)-2-hexadecanoyl-sn-glycero-3-phosphocholine + H2O => 2-hexadecanoyl-sn-glycero-3-phosphocholine + (9Z)-octadecenoate + H(+) [RHEA:38787] PMID:10484737
  a 1-acyl-sn-glycero-3-phosphocholine + H2O => sn-glycerol 3-phosphocholine + a fatty acid + H(+) [RHEA:15177] PMID:10484737
  Regulation: Activity is maximal in the presence of calcium. However, unlike phospholipases A2 whose catalytic activity is strictly calcium-dependent, this enzyme shows considerable catalytic activity on phosphatidylcholine emulsified in calcium free solution; the catalytic activity of VT-1 assayed in the absence of calcium ions is 18-20% of that assayed in solution containing calcium ions.
  Location: Secreted
  Function: Catalyzes the hydrolysis of glycerophospholipids such as phosphatidylcholine (1,2-diacyl-sn-glycero-3-phosphocholine) and has a moderate activity to hydrolyze lysoglycerophospholipids such as lysophosphatidylcholine (1-acyl-sn-glycero-3-phosphocholine), but is unable to hydrolyze sphingomyelin. Liberates the fatty acid from the sn-1 position of 1,2-diacyl-sn-glycero-3-phosphocholine mainly, indicating phospholipase activity of the A1 type. In addition to acting as an allergen, it possesses a moderate hemolytic activity on red blood cells of mice (3% of hemolysis at 3.0 ug/ml).
  Evidence for the pathway: curator inference (PMID:10484737)
Member: Phospholipase A1 verutoxin-2a, UniProt P0DMB7, EC 3.1.1.32, 3.1.1.5
  a 1,2-diacyl-sn-glycero-3-phosphocholine + H2O => a 2-acyl-sn-glycero-3-phosphocholine + a fatty acid + H(+) [RHEA:18689] PMID:10484737
  1-(9Z-octadecenoyl)-2-hexadecanoyl-sn-glycero-3-phosphocholine + H2O => 2-hexadecanoyl-sn-glycero-3-phosphocholine + (9Z)-octadecenoate + H(+) [RHEA:38787] PMID:10484737
  a 1-acyl-sn-glycero-3-phosphocholine + H2O => sn-glycerol 3-phosphocholine + a fatty acid + H(+) [RHEA:15177] PMID:10484737
  Regulation: Activity is maximal in the presence of calcium. However, unlike phospholipases A2 whose catalytic activity is strictly calcium-dependent, this enzyme shows considerable catalytic activity on phosphatidylcholine emulsified in calcium free solution; the catalytic activity of VT-2a assayed in the absence of calcium ions is 18-20% of that assayed in solution containing calcium ions.
  Location: Secreted
  Evidence for the pathway: curator inference (PMID:10484737)
Member: Phospholipase A1 verutoxin-2b, UniProt P0DMB8, EC 3.1.1.32, 3.1.1.5
  a 1,2-diacyl-sn-glycero-3-phosphocholine + H2O => a 2-acyl-sn-glycero-3-phosphocholine + a fatty acid + H(+) [RHEA:18689] PMID:10484737
  1-(9Z-octadecenoyl)-2-hexadecanoyl-sn-glycero-3-phosphocholine + H2O => 2-hexadecanoyl-sn-glycero-3-phosphocholine + (9Z)-octadecenoate + H(+) [RHEA:38787] PMID:10484737
  a 1-acyl-sn-glycero-3-phosphocholine + H2O => sn-glycerol 3-phosphocholine + a fatty acid + H(+) [RHEA:15177] PMID:10484737
  Regulation: Activity is maximal in the presence of calcium. However, unlike phospholipases A2 whose catalytic activity is strictly calcium-dependent, this enzyme shows considerable catalytic activity on phosphatidylcholine emulsified in calcium free solution.
  Location: Secreted
  Evidence for the pathway: curator inference (PMID:10484737)

Pathway: Phospholipid metabolism in Vespa velutina (Asian yellow-legged hornet).
